iCstr1197FB23 (BioModels MODEL2304270003): Vitamin B6 metabolism
Organism: Corynebacterium striatum
7 reactions and 4 genes.

1. Hypothetical enyme, EC 3.1.3.74
   H2O + Pyridoxamine 5'-phosphate → Phosphate + Pyridoxamine  (default)
   Rhea 25135, 25136; KEGG R02494; MetaNetX MNXR100763

2. Pyridoxamine kinase, EC 2.7.1.35
   ATP + Pyridoxamine → ADP + H+ + Pyridoxamine 5'-phosphate  (default)
   Genes: I6J27_06650
   Rhea 25104, 25105; KEGG R02493; MetaNetX MNXR103357

3. Pyridoxine 5'-phosphate oxidase, EC 1.4.3.5
   O2 + Pyridoxine 5'-phosphate → Hydrogen peroxide + Pyridoxal 5'-phosphate  (default)
   Rhea 15149, 15150; KEGG R00278; MetaNetX MNXR102438

4. Pyridoxal 5-phosphate phosphatase, EC 3.1.3.74
   H2O + Pyridoxal 5'-phosphate → Phosphate + Pyridoxal  (default)
   Genes: I6J27_11710 or I6J27_06895
   Rhea 20533, 20534; KEGG R00173; MetaNetX MNXR103368

5. Pyridoxal kinase, EC 2.7.1.35
   ATP + Pyridoxal → ADP + H+ + Pyridoxal 5'-phosphate  (default)
   Genes: I6J27_06650
   Rhea 10224, 10225; KEGG R00174; MetaNetX MNXR103361

6. Pyridoxine:NADP+ 4-oxidoreductase, EC 1.1.1.65
   H+ + NADPH + Pyridoxal → NADP+ + Pyridoxine  (default)
   Genes: I6J27_01180
   Rhea 16129, 16130; KEGG R01708; MetaNetX MNXR103366

7. Pyridoxine kinase, EC 2.7.1.35
   ATP + Pyridoxine → ADP + H+ + Pyridoxine 5'-phosphate  (default)
   Genes: I6J27_06650
   Rhea 25108, 25109; KEGG R01909; MetaNetX MNXR103362

Genes: I6J27_06650, I6J27_01180, I6J27_11710, I6J27_06895